Target: MRPL10
Organism: Homo sapiens
Identifier: Q7Z7H8
Protein name: Large ribosomal subunit protein uL10m

Regulation collected from pathway and interaction resources:
- FOXP3 (Forkhead box protein P3) regulates transcription of MRPL10 [HTRIdb; PMID 20554955]

Intercellular roles and location: intracellular